MNXR129937: reaction in the MetaNetX namespace

Reaction: 2-Aminobenzoyl-KLR + SQKQ-N-(2,4-dinitrophenyl)ethylenediamine = 2-Aminobenzoyl-KLRSQKQ-N-(2,4-dinitrophenyl)ethylenediamine + H2O
Not balanced or not checked.
Compounds:
- 2-Aminobenzoyl-KLR (MNXM162274; sabiorkM:25697)
- SQKQ-N-(2,4-dinitrophenyl)ethylenediamine (MNXM169129; sabiorkM:25727)
- 2-Aminobenzoyl-KLRSQKQ-N-(2,4-dinitrophenyl)ethylenediamine (MNXM165779; sabiorkM:25728)
- H2O (WATER; mnx:WATER), H2O, charge 0, SMILES [H]O[H]
EC numbers: 3.4.21

The same reaction in each source database:
- SABIO-RK 10672: H2O + 2-Aminobenzoyl-KLRSQKQ-N-(2,4-dinitrophenyl)ethylenediamine = 2-Aminobenzoyl-KLR + SQKQ-N-(2,4-dinitrophenyl)ethylenediamine
